Organism: Homo sapiens

Regulation collected from pathway and interaction resources:
INHBA+INHBB complex acts on [this complex] [CellChatDB, CellPhoneDB, ICELLNET; PMID 22991378, 2457849, 8622651, 8721982]
GDF1 (Embryonic growth/differentiation factor 1) acts on [this complex] [CellPhoneDB, ICELLNET; PMID 17287255, 22710174, 27481709]
GDF11 (Growth/differentiation factor 11) acts on [this complex] [CellChatDB, CellPhoneDB, HPMR, ICELLNET; PMID 16845371, 22710174, 27481709]
GDF3 (Growth/differentiation factor 3) acts on [this complex] [CellPhoneDB, ICELLNET; PMID 17287255, 22710174, 27481709]
NODAL (Nodal homolog) activates [this complex] [CellPhoneDB, HPMR, ICELLNET, KEGG-MEDICUS; PMID 11952836, 17287255, 17878607]
GDF10 (Growth/differentiation factor 10) acts on [this complex] [CellPhoneDB, ICELLNET; PMID 17878607, 31416681]
INHBA (Inhibin beta A chain) activates [this complex] [CellChatDB, ICELLNET, KEGG-MEDICUS; PMID 8622651, 8721982]
INHBB (Inhibin beta B chain) acts on [this complex] [CellChatDB, ICELLNET; PMID 8622651, 8721982]
MSTN (Growth/differentiation factor 8) activates [this complex] [CellChatDB, CellPhoneDB, ICELLNET, KEGG-MEDICUS; PMID 11459935, 29409020]
Signalling regulators without a cited paper, each inhibits [this complex]: BAMBI [CellChatDB-cofactors]
Signalling regulators without a cited paper, each acts on [this complex]: INHA, INHA+INHBA, INHA+INHBB [CellPhoneDB]; INHBC, INHBE [CellChatDB]

Intercellular roles and location: cell surface, extracellular, intracellular, plasma membrane, plasma membrane transmembrane, receptor, transmembrane

Target: ACVR1B+ACVR2B
Identifier: complex of P36896_Q13705